Regulated operon: ykmA
Species: Bacillus subtilis 168
Database: DBTBS 4.1

Genes
Genes Synonyms Direction Genome position Function COG ID
ykmA ohrR - 1380740..1381183

 

Operon evidence: Genome analysis
Reference: Volker U, et al. (1998)

Promoters

No Data

Terminator

Terminator sequence Absolute position Position from stop codon Free energy [kcal/mol] Downstream of
AAATTGAGGATGCCTTGTACAGGCATCCTCTTTTTATTTATTCAG
     >>>>>>>>>>     <<<<<<<<<<
1381411..1381435
-695..-671
-19.3
ykmA
